iY75_1357: genome-scale metabolic model of Escherichia coli str. K-12 substr. W3110
A model in the BiGG Models knowledgebase.

The model has 2759 reactions, 1953 metabolites and 1357 genes. Metabolites by compartment: cytosol 1089, periplasm 479, extracellular space 385.

Subsystems (reactions, genes):
- Extracellular exchange: 384, 0
- Transport, Inner Membrane: 336, 243
- Transport, Outer Membrane Porin: 271, 7
- Glycerophospholipid Metabolism: 246, 24
- Cofactor and Prosthetic Group Biosynthesis: 228, 180
- Alternate Carbon Metabolism: 199, 177
- Nucleotide Salvage Pathway: 140, 77
- Cell Envelope Biosynthesis: 134, 53
- Inorganic Ion Transport and Metabolism: 117, 79
- Lipopolysaccharide Biosynthesis / Recycling: 71, 56
- Membrane Lipid Metabolism: 52, 15
- Oxidative Phosphorylation: 50, 92
- Transport, Outer Membrane: 47, 25
- Arginine and Proline Metabolism: 41, 41
- Murein Recycling: 38, 29
- Unassigned: 27, 34
- Purine and Pyrimidine Biosynthesis: 26, 22
- Tyrosine, Tryptophan, and Phenylalanine Metabolism: 23, 24
- tRNA Charging: 22, 23
- Glycolysis/Gluconeogenesis: 22, 33
- Threonine and Lysine Metabolism: 19, 19
- Transport Outer Membrane Porin: 18, 4
- Valine, Leucine, and Isoleucine Metabolism: 16, 15
- Methionine Metabolism: 16, 14
- Murein Biosynthesis: 15, 10
- Transport: 15, 14
- Citric Acid Cycle: 14, 21
- Cysteine Metabolism: 14, 25
- Glycine and Serine Metabolism: 14, 14
- Nitrogen Metabolism: 13, 16
- Pentose Phosphate Pathway: 12, 14
- Aromatic Acid Breakdown: 12, 12
- Pyruvate Metabolism: 11, 36
- Alanine and Aspartate Metabolism: 10, 13
- Histidine Metabolism: 10, 9
- Methylglyoxal Metabolism: 9, 8
- Folate Metabolism: 9, 10
- Anaplerotic Reactions: 8, 10
- Intracellular demand: 7, 0
- Glutamate Metabolism: 6, 10
- Transport Inner Membrane: 5, 2
- Biomass and maintenance functions: 4, 2
- Glyoxylate Metabolism: 4, 4
- Reactions with no subsystem: 4, 3
- Exchange: 4, 5
- Lysine Metabolism: 3, 3
- Lipopolysaccharide Biosynthesis Recycling: 2, 6
- penicillin breakdown: 2, 4
- Alternate Carbon source: 2, 1
- Tryptophan metabolism: 1, 1
- Histidine metabolism: 1, 0
- Transport Outer Membrane: 1, 5
- Phenylalanine Metabolism: 1, 5
- Translation: 1, 1
- purine metabolism: 1, 1
- Transport; Inner Membrane: 1, 1

Biomass reaction E. coli biomass objective function (iJO1366) - WT - with 53.95 GAM estimate: 0.000223 10-Formyltetrahydrofolate [cytosol] + 0.000223 2-Demethylmenaquinol 8 [cytosol] + 2.5e-05 [2Fe-2S] iron-sulfur cluster [cytosol] + 0.000248 [4Fe-4S] iron-sulfur cluster [cytosol] + 0.000223 5-Methyltetrahydrofolate [cytosol] + 0.000279 Acetyl-CoA [cytosol] + 0.000223 Adenosylcobalamin [cytosol] + 0.499149 L-Alanine [cytosol] + 0.000223 S-Adenosyl-L-methionine [cytosol] + 0.28742 L-Arginine [cytosol] + 0.234232 L-Asparagine [cytosol] + 0.234232 L-Aspartate [cytosol] + 54.12 ATP [cytosol] + 0.000116 Bis-molybdopterin guanine dinucleotide [cytosol] + 2e-06 Biotin [cytosol] + 0.004952 Calcium [cytosol] + 0.000223 Chorismate [cytosol] + 0.004952 Chloride [cytosol] + 0.002944 Cardiolipin (tetrahexadecanoyl, n-C16:0) [periplasm] + 0.00229 Cardiolipin (tetrahexadec-9-enoyl, n-C16:1) [periplasm] + 0.00118 Cardiolipin (tetraoctadec-11-enoyl, n-C18:1) [periplasm] + 0.000168 Coenzyme A [cytosol] + 2.4e-05 Co2+ [cytosol] + 0.008151 Core oligosaccharide lipid A [extracellular space] + 0.129799 CTP [cytosol] + 0.000674 Copper [cytosol] + 0.088988 L-Cysteine [cytosol] + 0.024805 DATP [cytosol] + 0.025612 DCTP [cytosol] + 0.025612 DGTP [cytosol] + 0.024805 DTTP [cytosol] + 0.000223 Enterochelin [cytosol] + 0.000223 Flavin adenine dinucleotide oxidized [cytosol] + 0.006388 Fe2+ [cytosol] + 0.007428 Iron (Fe3+) [cytosol] + 0.255712 L-Glutamine [cytosol] + 0.255712 L-Glutamate [cytosol] + 0.595297 Glycine [cytosol] + 0.154187 Glycogen [cytosol] + 0.000223 Reduced glutathione [cytosol] + 0.209121 GTP [cytosol] + 48.7529 H2O [cytosol] + 0.000223 Heme O [cytosol] + 0.092056 L-Histidine [cytosol] + 0.282306 L-Isoleucine [cytosol] + 0.18569 Potassium [cytosol] + 0.437778 L-Leucine [cytosol] + 3e-06 Lipoate (protein bound) [cytosol] + 0.333448 L-Lysine [cytosol] + 3.1e-05 Malonyl CoA [cytosol] + 0.149336 L-Methionine [cytosol] + 0.008253 Magnesium [cytosol] + 0.000223 5,10-Methylenetetrahydrofolate [cytosol] + 0.000658 Manganese [cytosol] + 7e-06 Molybdate [cytosol] + 7e-06 Molybdopterin cytosine dinucleotide [cytosol] + 7e-06 Molybdopterin guanine dinucleotide [cytosol] + 0.000223 Menaquinol 8 [cytosol] + 0.001345 Two linked disacharide tripeptide murein units (uncrosslinked, middle of chain) [periplasm] + 0.000605 Two disacharide linked murein units, tripeptide crosslinked tetrapeptide (A2pm->D-ala) (middle of chain) [periplasm] + 0.005381 Two linked disacharide tetrapeptide murein units (uncrosslinked, middle of chain) [periplasm] + 0.005448 Two disacharide linked murein units, tetrapeptide corsslinked tetrapeptide (A2pm->D-ala) (middle of chain) [periplasm] + 0.000673 Three disacharide linked murein units (tetrapeptide crosslinked tetrapeptide (A2pm->D-ala) & tetrapeptide corsslinked tetrapeptide (A2pm->D-ala)) (middle of chain) [periplasm] + 0.001787 Nicotinamide adenine dinucleotide [cytosol] + 4.5e-05 Nicotinamide adenine dinucleotide - reduced [cytosol] + 0.000112 Nicotinamide adenine dinucleotide phosphate [cytosol] + 0.000335 Nicotinamide adenine dinucleotide phosphate - reduced [cytosol] + 0.012379 Ammonium [cytosol] + 0.000307 Nickel [cytosol] + 0.012366 Phosphatidylethanolamine (dihexadecanoyl, n-C16:0) [cytosol] + 0.031798 Phosphatidylethanolamine (dihexadecanoyl, n-C16:0) [periplasm] + 0.009618 Phosphatidylethanolamine (dihexadec-9enoyl, n-C16:1) [cytosol] + 0.024732 Phosphatidylethanolamine (dihexadec-9enoyl, n-C16:1) [periplasm] + 0.004957 Phosphatidylethanolamine (dioctadec-11-enoyl, n-C18:1) [cytosol] + 0.012747 Phosphatidylethanolamine (dioctadec-11-enoyl, n-C18:1) [periplasm] + 0.005707 Phosphatidylglycerol (dihexadecanoyl, n-C16:0) [cytosol] + 0.004892 Phosphatidylglycerol (dihexadecanoyl, n-C16:0) [periplasm] + 0.004439 Phosphatidylglycerol (dihexadec-9-enoyl, n-C16:1) [cytosol] + 0.003805 Phosphatidylglycerol (dihexadec-9-enoyl, n-C16:1) [periplasm] + 0.002288 Phosphatidylglycerol (dioctadec-11-enoyl, n-C18:1) [cytosol] + 0.001961 Phosphatidylglycerol (dioctadec-11-enoyl, n-C18:1) [periplasm] + 0.180021 L-Phenylalanine [cytosol] + 0.000223 Protoheme [cytosol] + 0.214798 L-Proline [cytosol] + 0.03327 Putrescine [cytosol] + 0.000223 Pyridoxal 5'-phosphate [cytosol] + 0.000223 Ubiquinol-8 [cytosol] + 0.000223 Riboflavin [cytosol] + 0.209684 L-Serine [cytosol] + 0.000223 Siroheme [cytosol] + 0.004126 Sulfate [cytosol] + 0.006744 Spermidine [cytosol] + 9.8e-05 Succinyl-CoA [cytosol] + 0.000223 5,6,7,8-Tetrahydrofolate [cytosol] + 0.000223 Thiamine diphosphate [cytosol] + 0.246506 L-Threonine [cytosol] + 0.055234 L-Tryptophan [cytosol] + 0.133993 L-Tyrosine [cytosol] + 5.5e-05 Undecaprenyl diphosphate [cytosol] + 0.140101 UTP [cytosol] + 0.411184 L-Valine [cytosol] + 0.000324 Zinc [cytosol] => 53.95 ADP [cytosol] + 53.95 H+ [cytosol] + 53.9459 Phosphate [cytosol] + 0.749831 Diphosphate [cytosol]

Biomass reaction E. coli biomass objective function (iJO1366) - core - with 53.95 GAM estimate: 0.000223 10-Formyltetrahydrofolate [cytosol] + 2.6e-05 [2Fe-2S] iron-sulfur cluster [cytosol] + 0.000223 2-Octaprenyl-6-hydroxyphenol [cytosol] + 0.00026 [4Fe-4S] iron-sulfur cluster [cytosol] + 0.513689 L-Alanine [cytosol] + 0.000223 S-Adenosyl-L-methionine [cytosol] + 0.295792 L-Arginine [cytosol] + 0.241055 L-Asparagine [cytosol] + 0.241055 L-Aspartate [cytosol] + 54.1248 ATP [cytosol] + 0.000122 Bis-molybdopterin guanine dinucleotide [cytosol] + 2e-06 Biotin [cytosol] + 0.005205 Calcium [cytosol] + 0.005205 Chloride [cytosol] + 0.000576 Coenzyme A [cytosol] + 2.5e-05 Co2+ [cytosol] + 0.133508 CTP [cytosol] + 0.000709 Copper [cytosol] + 0.09158 L-Cysteine [cytosol] + 0.026166 DATP [cytosol] + 0.027017 DCTP [cytosol] + 0.027017 DGTP [cytosol] + 0.026166 DTTP [cytosol] + 0.000223 Flavin adenine dinucleotide oxidized [cytosol] + 0.006715 Fe2+ [cytosol] + 0.007808 Iron (Fe3+) [cytosol] + 0.26316 L-Glutamine [cytosol] + 0.26316 L-Glutamate [cytosol] + 0.612638 Glycine [cytosol] + 0.215096 GTP [cytosol] + 48.6015 H2O [cytosol] + 0.094738 L-Histidine [cytosol] + 0.290529 L-Isoleucine [cytosol] + 0.195193 Potassium [cytosol] + 0.019456 KDO(2)-lipid IV(A) [extracellular space] + 0.450531 L-Leucine [cytosol] + 0.343161 L-Lysine [cytosol] + 0.153686 L-Methionine [cytosol] + 0.008675 Magnesium [cytosol] + 0.000223 5,10-Methylenetetrahydrofolate [cytosol] + 0.000691 Manganese [cytosol] + 7e-06 Molybdate [cytosol] + 0.013894 Two disacharide linked murein units, pentapeptide crosslinked tetrapeptide (A2pm->D-ala) (middle of chain) [periplasm] + 0.001831 Nicotinamide adenine dinucleotide [cytosol] + 0.000447 Nicotinamide adenine dinucleotide phosphate [cytosol] + 0.013013 Ammonium [cytosol] + 0.000323 Nickel [cytosol] + 0.017868 Phosphatidylethanolamine (dihexadecanoyl, n-C16:0) [cytosol] + 0.045946 Phosphatidylethanolamine (dihexadecanoyl, n-C16:0) [periplasm] + 0.054154 Phosphatidylethanolamine (dihexadec-9enoyl, n-C16:1) [cytosol] + 0.02106 Phosphatidylethanolamine (dihexadec-9enoyl, n-C16:1) [periplasm] + 0.185265 L-Phenylalanine [cytosol] + 0.000223 Protoheme [cytosol] + 0.221055 L-Proline [cytosol] + 0.000223 Pyridoxal 5'-phosphate [cytosol] + 0.000223 Riboflavin [cytosol] + 0.215792 L-Serine [cytosol] + 0.000223 Siroheme [cytosol] + 0.004338 Sulfate [cytosol] + 0.000223 5,6,7,8-Tetrahydrofolate [cytosol] + 0.000223 Thiamine diphosphate [cytosol] + 0.253687 L-Threonine [cytosol] + 0.056843 L-Tryptophan [cytosol] + 0.137896 L-Tyrosine [cytosol] + 5.5e-05 Undecaprenyl diphosphate [cytosol] + 0.144104 UTP [cytosol] + 0.423162 L-Valine [cytosol] + 0.000341 Zinc [cytosol] => 53.95 ADP [cytosol] + 53.95 H+ [cytosol] + 53.9457 Phosphate [cytosol] + 0.773903 Diphosphate [cytosol]